SECISBP2L
Type: protein
Organism: Homo sapiens
Identifier: Q93073
Protein name: Selenocysteine insertion sequence-binding protein 2-like

Curated causal relations that act on it:
AURKA (Aurora kinase A) up-regulates the quantity of SECISBP2L by phosphorylation at Thr573 (IAKLKRPtALKKVIL).
  Evidence (PMID 31314582; Homo sapiens, HEK-293 cell): To explore the underlying mechanisms, we found that SLAN, a potential tumor suppressor, served as a substrate of Aurora-A and knockdown of SLAN induced immature cytokinesis. Aurora-A phosphorylates SLAN at T573 under the help of the scaffold protein 14-3-3η. Intriguingly, SLAN T573D or T573E inactivated and T573A activated the key cytokinesis regulator RhoA.